1-(9Z-octadecenoyl)-2-O-(5Z,8Z,11Z,14Z-eicosatetraenyl)-sn-glycerol + H2O = 2-O-(5Z,8Z,11Z,14Z)-eicosatetraenylglycerol + (9Z)-octadecenoate + H(+)
Rhea reaction RHEA:38527

Left side:
- 1-(9Z-octadecenoyl)-2-O-(5Z,8Z,11Z,14Z-eicosatetraenyl)-sn-glycerol [1-oleoyl-2-O-arachidonyl-sn-glycerol]: CHEBI:75914; formula C41H72O4, charge 0; SMILES CCCCC/C=C\C/C=C\C/C=C\C/C=C\CCCCO[C@@H](CO)COC(=O)CCCCCCC/C=C\CCCCCCCC
- H2O [water]: CHEBI:15377; formula H2O, charge 0; SMILES O
Right side:
- 2-O-(5Z,8Z,11Z,14Z)-eicosatetraenylglycerol [2-arachidonyl glyceryl ether]: CHEBI:75913; formula C23H40O3, charge 0; SMILES CCCCC/C=C\C/C=C\C/C=C\C/C=C\CCCCOC(CO)CO
- (9Z)-octadecenoate [oleate]: CHEBI:30823; formula C18H33O2, charge -1; SMILES CCCCCCCC/C=C\CCCCCCCC(=O)[O-]
- H(+) [hydron]: CHEBI:15378; formula H, charge 1; SMILES [H+]
Reaction SMILES (left to right): CCCCC/C=C\C/C=C\C/C=C\C/C=C\CCCCO[C@@H](CO)COC(=O)CCCCCCC/C=C\CCCCCCCC.[H]O[H]>>CCCCC/C=C\C/C=C\C/C=C\C/C=C\CCCCOC(CO)CO.CCCCCCCC/C=C\CCCCCCCC(=O)[O-].[H+]
Status: approved, chemically balanced.

Enzymes curated in Swiss-Prot (6 proteins, 3 organisms):
- Homo sapiens (Human): DAGLB, Diacylglycerol lipase-beta (Q8NCG7; physiological direction left-to-right; experimental; PMID:14610053); DAGLA, Diacylglycerol lipase-alpha (Q9Y4D2; physiological direction left-to-right; experimental; PMID:14610053)
- Mus musculus (Mouse): Dagla, Diacylglycerol lipase-alpha (Q6WQJ1; physiological direction left-to-right; by similarity); Daglb, Diacylglycerol lipase-beta (Q91WC9; by similarity)
- Rattus norvegicus (Rat): Daglb, Diacylglycerol lipase-beta (P0C1S9; physiological direction left-to-right; by similarity); Dagla, Diacylglycerol lipase-alpha (Q5YLM1; physiological direction left-to-right; by similarity)

Literature: PMID:14610053
